aldh1a2 (ZFIN:ZDB-GENE-011010-3)
GO-CAM causal activity model. Organism: Danio rerio.

Annotated activities:
- aldh1a2 acts causally upstream of or within fin regeneration [mutant phenotype: PMID 19801676]
- aldh1a2 acts causally upstream of or within podocyte development [mutant phenotype: PMID 25078510]
- aldh1a2 acts causally upstream of or within pronephros development [mutant phenotype: PMID 17953490]
- aldh1a2 acts causally upstream of or within retinoic acid receptor signaling pathway [mutant phenotype: PMID 22125274]
- aldh1a2 acts causally upstream of or within regulation of retinoic acid receptor signaling pathway [mutant phenotype: PMID 23937294]
- aldh1a2 acts causally upstream of or within retinol metabolic process [genetic interaction: PMID 17098734]
- aldh1a2 acts causally upstream of or within determination of left/right symmetry [mutant phenotype: PMID 15889082]
- aldh1a2 acts causally upstream of or within myelination in peripheral nervous system [mutant phenotype: PMID 16839543]
- aldh1a2 acts causally upstream of or within pancreas development [mutant phenotype: PMID 16452093]
- aldh1a2 acts causally upstream of or within anterior/posterior pattern specification [mutant phenotype: PMID 15196955]
- aldh1a2 acts causally upstream of or within central nervous system myelination [mutant phenotype: PMID 16839543]
- aldh1a2 acts causally upstream of or within retinoic acid metabolic process [sequence similarity: PMID 12050134]
- aldh1a2 acts causally upstream of or within embryonic viscerocranium morphogenesis [mutant phenotype: PMID 22125274]
- aldh1a2 acts causally upstream of or within somitogenesis [genetic interaction: PMID 24284210]
- aldh1a2 acts causally upstream of or within pronephric duct morphogenesis [mutant phenotype: PMID 21761484]
- aldh1a2 acts causally upstream of or within face morphogenesis [mutant phenotype: PMID 22125274]
- aldh1a2 acts causally upstream of or within pancreas field specification [mutant phenotype: PMID 12176331]
- aldh1a2 acts causally upstream of or within paraxial mesoderm development [mutant phenotype: PMID 11688558]
- aldh1a2 acts causally upstream of or within camera-type eye morphogenesis [mutant phenotype: PMID 22125274]
- aldh1a2 acts causally upstream of or within digestive tract morphogenesis [mutant phenotype: PMID 15967793]
- aldh1a2 acts causally upstream of or within axial mesoderm development [mutant phenotype: PMID 11688558]
- aldh1a2 acts causally upstream of or within pectoral fin development [mutant phenotype: PMID 23623500]
- aldh1a2 acts causally upstream of or within hindbrain morphogenesis [mutant phenotype: PMID 11688558]
- aldh1a2 acts causally upstream of or within liver development [mutant phenotype: PMID 12176331]